MNXR180531: Phosphoribosylformylglycinamide Cyclo-ligase

Reaction: 2-formamido-N(1)-(5-O-phospho-beta-D-ribosyl)acetamidine + ATP = ADP + Chloroplastice 5-Aminoimidazole Ribonucleotide + phosphate
Not balanced or not checked.
Compounds:
- 2-formamido-N(1)-(5-O-phospho-beta-D-ribosyl)acetamidine (MNXM1363644; chebi:147287), C8H15N3O8P, charge -1, SMILES [NH2+]=C(CNC=O)N[C@@H]1O[C@H](COP(=O)([O-])[O-])[C@@H](O)[C@H]1O
- ATP (MNXM3; chebi:30616), C10H12N5O13P3, charge -4, SMILES NC1=NC=NC2=C1N=CN2[C@@H]1O[C@H](COP(=O)([O-])OP(=O)([O-])OP(=O)([O-])[O-])[C@@H](O)[C@H]1O
- ADP (MNXM40333; chebi:456216), C10H12N5O10P2, charge -3, SMILES NC1=NC=NC2=C1N=CN2[C@@H]1O[C@H](COP(=O)([O-])OP(=O)([O-])[O-])[C@@H](O)[C@H]1O
- Chloroplastice 5-Aminoimidazole Ribonucleotide (MNXM499381; seedM:cpd29971)
- phosphate (MNXM9; chebi:43474), HO4P, charge -2, SMILES [H]OP(=O)([O-])[O-]
EC numbers: 6.3.3.1 (phosphoribosylformylglycinamidine cyclo-ligase)

The same reaction in each source database:
- ModelSEED rxn34056 (Phosphoribosylformylglycinamide Cyclo-ligase; JM_Cre_490): ATP + 5'-Phosphoribosylformylglycinamidine = ADP + Phosphate + Chloroplastice 5-Aminoimidazole Ribonucleotide
